Pathway figure: Negative regulator NLRC3: Its potential role and regulatory mechanism in immune response and immune-related diseases
Paper: Negative regulator NLRC3: Its potential role and regulatory mechanism in immune response and immune-related diseases. Deyi Sun, et al. Front Immunol. 2022;13:1012459. PMC9630602, F5
Text mining of the figure suggests these Homo sapiens genes: AIMP2, CRK, MAPK14, MAPK1, GRAP2, AHSA1, POLDIP2, MAPK11, MAPK12, MAPK13, IL6, IL37, IL23A, EPHB2, MAPK3, MAP2K7, MAP2K1, MAP2K2

Caption: Roles of NLRC3 on T cells. (A) NLRC3 affects the differentiation direction of naïve T cells. NLRC3 prevents the production and release of IL-6, IL-23 and IL-12 in dendritic cells and naïve T cells, in DCs, NLRC3 executes regulatory roles by affecting P38 signal pathway. IL-12 promotes the differentiation of naïve T cells into Th1 cell, and IL-23, IL-6 promote the differentiation of naïve T cells into Th17 cell. (B, C) The potential several manners of NLRC3 affects the activation, proliferation and differentiation of T cells. (B) Sufficient energy is critical for the activation, proliferation and activation of naïve T cells, NLRC3 regulates the activation, proliferation and differentiation through negatively regulating mitochondrial function and the production of energy in naïve T cells (C) NLRC3 inhibits the activation of both NF-κB and MEK/ERK signal pathways and further inhibit the activation, proliferation and differentiation of T cells.
